Fatty acid biosynthesis in Pseudomonas aeruginosa PAO1
Subsystem of Published model iMO1056, a genome-scale metabolic model of Pseudomonas aeruginosa PAO1. It holds 1 reaction and 1 gene.
The model file names no subsystems; reactions are grouped by the subsystem or pathway that their identifiers have in BiGG, VMH, KEGG or MetaCyc, so a group may be only a fragment of its pathway.

- ATP + Holo-[carboxylase] + Bicarbonate → ADP + Carboxybiotin-carboxyl-carrier protein + H+ + Phosphate in the cytosol. Biotin carboxylase (EC 6.3.4.14, 6.4.1.1), encoded by accC [PA4848].